# Dolichos seed (JP18)
KEGG drug D06813

Properties:
  Source: Dolichos lablab
  Component: Protein, Fat, Carbohydrate, Mineral(Ca, P, Fe)

Efficacy:
  Antidote

Classification:
  Risk category of Japanese OTC drugs > Third-class OTC drugs > Crude drugs > Dolichos seed
  Traditional Chinese Medicine in Japan > Crude drugs > Stomachic and antidiarrheal drugs > Stomachic and antidiarrheal drugs
  Traditional Chinese Medicine in Japan > Crude drugs > Drugs for dampness > Drugs for resolving dampness
  Crude drugs > Dicot plants: rosids > Fabaceae (pea family)
  Drugs listed in the Japanese Pharmacopoeia > Crude drugs

Comment:
  Fabaceae (pea family) Dolichos seed
  Major component: Scopoletin

Cross-references:
  PubChem: 47208464
